Glycine biosynthesis in Syntrophus aciditrophicus (strain SB)

Class: Amino-acid biosynthesis

Sub-pathway: glycine from L-serine
Step 1 of 1: Serine hydroxymethyltransferase, gene glyA (SYNAS_01860), UniProt Q2LQM6, EC 2.1.2.1
  (6R)-5,10-methylene-5,6,7,8-tetrahydrofolate + glycine + H2O = (6S)-5,6,7,8-tetrahydrofolate + L-serine [RHEA:15481]
  Cofactors: pyridoxal 5'-phosphate
  Location: Cytoplasm
  Evidence for the pathway: by sequence model
